Organism: Bacillus mycoides (strain KBAB4) (Bacillus weihenstephanensis)

Member: Anhydro-N-acetylmuramic acid kinase, gene anmK (BcerKBAB4_2272), UniProt A9VFV1, EC 2.7.1.170
  1,6-anhydro-N-acetyl-beta-muramate + ATP + H2O = N-acetyl-D-muramate 6-phosphate + ADP + H(+) [RHEA:24952]
  Function: Catalyzes the specific phosphorylation of 1,6-anhydro-N-acetylmuramic acid (anhMurNAc) with the simultaneous cleavage of the 1,6-anhydro ring, generating MurNAc-6-P. Is required for the utilization of anhMurNAc either imported from the medium or derived from its own cell wall murein, and thus plays a role in cell wall recycling.
  Evidence for the pathway: by sequence model

Pathway: 1,6-anhydro-N-acetylmuramate degradation (amino-sugar metabolism) in Bacillus mycoides (strain KBAB4) (Bacillus weihenstephanensis).
